Pathway: pentose phosphate pathway
Organism: Chlorobium phaeobacteroides (strain DSM 266 / SMG 266 / 2430)

Class: Carbohydrate degradation

Sub-pathway: D-glyceraldehyde 3-phosphate and beta-D-fructose 6-phosphate from D-ribose 5-phosphate and D-xylulose 5-phosphate (non-oxidative stage)
Step 2 of 3: Transaldolase, gene tal (Cpha266_2698), UniProt A1BJV5, EC 2.2.1.2
  D-sedoheptulose 7-phosphate + D-glyceraldehyde 3-phosphate = D-erythrose 4-phosphate + beta-D-fructose 6-phosphate [RHEA:17053]
  Location: Cytoplasm
  Evidence for the pathway: by sequence model
